# NRAS
Class: enzyme
Family: RAS subfamily
Genes: human NRAS; mouse Nras; rat Nras

Ligands:
Approved drug: lonafarnib (inhibitor, inhibition; pIC50 8.6; human; PMID 9810004)